IMP biosynthesis via de novo pathway in Pseudomonas paraeruginosa (strain DSM 24068 / PA7) (Pseudomonas aeruginosa (strain PA7))

Class: Purine metabolism

Sub-pathway: 5-amino-1-(5-phospho-D-ribosyl)imidazole-4-carboxamide from 5-amino-1-(5-phospho-D-ribosyl)imidazole-4-carboxylate
Step 1 of 2: Phosphoribosylaminoimidazole-succinocarboxamide synthase, gene purC (PSPA7_4384), UniProt A6V9K1, EC 6.3.2.6
  5-amino-1-(5-phospho-D-ribosyl)imidazole-4-carboxylate + L-aspartate + ATP = (2S)-2-[5-amino-1-(5-phospho-beta-D-ribosyl)imidazole-4-carboxamido]succinate + ADP + phosphate + 2 H(+) [RHEA:22628]
  Evidence for the pathway: by sequence model

Sub-pathway: 5-formamido-1-(5-phospho-D-ribosyl)imidazole-4-carboxamide from 5-amino-1-(5-phospho-D-ribosyl)imidazole-4-carboxamide (10-formyl THF route)
Step 1 of 1: Bifunctional purine biosynthesis protein PurH, gene purH (PSPA7_5574), UniProt A6VCW0, EC 2.1.2.3, 3.5.4.10
  (6R)-10-formyltetrahydrofolate + 5-amino-1-(5-phospho-beta-D-ribosyl)imidazole-4-carboxamide = 5-formamido-1-(5-phospho-D-ribosyl)imidazole-4-carboxamide + (6S)-5,6,7,8-tetrahydrofolate [RHEA:22192]
  IMP + H2O = 5-formamido-1-(5-phospho-D-ribosyl)imidazole-4-carboxamide [RHEA:18445]
  Evidence for the pathway: by sequence model

Sub-pathway: IMP from 5-formamido-1-(5-phospho-D-ribosyl)imidazole-4-carboxamide
Step 1 of 1: Bifunctional purine biosynthesis protein PurH, gene purH (PSPA7_5574), UniProt A6VCW0, EC 2.1.2.3, 3.5.4.10
  (6R)-10-formyltetrahydrofolate + 5-amino-1-(5-phospho-beta-D-ribosyl)imidazole-4-carboxamide = 5-formamido-1-(5-phospho-D-ribosyl)imidazole-4-carboxamide + (6S)-5,6,7,8-tetrahydrofolate [RHEA:22192]
  IMP + H2O = 5-formamido-1-(5-phospho-D-ribosyl)imidazole-4-carboxamide [RHEA:18445]
  Evidence for the pathway: by sequence model
